References for The Pyridine-2,6-Dicarboxamide (PDA) Unit in a Macrocycle (PDA-MC-ACh) Family (TC 1.D.209)
============================================================

Chen, S., , Y. Zhao, , C. Bao, , Y. Zhou, , C. Wang, , Q. Lin, , and L. Zhu,. (2018). A well-defined unimolecular channel facilitates chloride transport. Chem Commun (Camb) 54: 1249-1252.
Davis, J.T., P.A. Gale, and R. Quesada. (2020). Advances in anion transport and supramolecular medicinal chemistry. Chem Soc Rev. [Epub: Ahead of Print]
Sisson, A.L., M.R. Shah, S. Bhosale, and S. Matile. (2006). Synthetic ion channels and pores (2004-2005). Chem Soc Rev 35: 1269-1286.
Yamnitz, C.R., S. Negin, I.A. Carasel, R.K. Winter, and G.W. Gokel. (2010). Dianilides of dipicolinic acid function as synthetic chloride channels. Chem Commun (Camb) 46: 2838-2840.